Enzyme: multisite-specific tRNA:(cytosine-C5)-methyltransferase
EC 2.1.1.202
Class: Transferases > Transferring one-carbon groups > Methyltransferases
Systematic name: S-adenosyl-L-methionine:tRNA (cytosine-C5)-methyltransferase
Also called: multisite-specific tRNA:m5C-methyltransferase; TRM4 (gene name, gene corresponding to ORF YBL024w)

Reaction
(1) S-adenosyl-L-methionine + cytosine34 in tRNA precursor = S-adenosyl-L-homocysteine + 5-methylcytosine34 in tRNA precursor
(2) S-adenosyl-L-methionine + cytosine40 in tRNA precursor = S-adenosyl-L-homocysteine + 5-methylcytosine40 in tRNA precursor
(3) S-adenosyl-L-methionine + cytosine48 in tRNA = S-adenosyl-L-homocysteine + 5-methylcytosine48 in tRNA
(4) S-adenosyl-L-methionine + cytosine49 in tRNA = S-adenosyl-L-homocysteine + 5-methylcytosine49 in tRNA

Reactions in KEGG
S-Adenosyl-L-methionine + tRNA cytosine <=> S-Adenosyl-L-homocysteine + tRNA containing 5-methylcytosine (R00595)

Substrates
S-adenosyl-L-methionine; cytosine34 in tRNA precursor; cytosine40 in tRNA precursor; cytosine48 in tRNA; cytosine49 in tRNA

Products
S-adenosyl-L-homocysteine; 5-methylcytosine34 in tRNA precursor; 5-methylcytosine40 in tRNA precursor; 5-methylcytosine48 in tRNA; 5-methylcytosine49 in tRNA

Comment
The enzyme from Saccharomyces cerevisiae is responsible for complete 5-methylcytosine methylations of yeast tRNA. The incidence of modification depends on the cytosine position in tRNA. At positions 34 and 40, 5-methylcytosine is found only in two yeast tRNAs (tRNALeu(CUA) and tRNAPhe(GAA), respectively), whereas most other elongator yeast tRNAs bear either 5-methylcytosine48 or 5-methylcytosine49, but never both in the same tRNA molecule [1]. The formation of 5-methylcytosine34 and 5-methylcytosine40 is a strictly intron-dependent process, whereas the formation of 5-methylcytosine48 and 5-methylcytosine49 is an intron-independent process [2,3].

Orthologs
multisite-specific tRNA:(cytosine-C5)-methyltransferase (NCL1, TRM4, K15334): budding yeast NCL1; Arabidopsis AT2G22400, AT4G40000

History
EC 2.1.1.202 created 1976 as EC 2.1.1.29, part transferred 2011 to EC 2.1.1.202

References
Motorin Y and Grosjean H. Multisite-specific tRNA:m5C-methyltransferase (Trm4) in yeast Saccharomyces cerevisiae: identification of the gene and substrate specificity of the enzyme. RNA 5:1105-18 (1999) PMID:10445884
Jiang HQ et al. Pleiotropic effects of intron removal on base modification pattern of yeast tRNAPhe: an in vitro study. Nucleic Acids Res 25:2694-701 (1997) PMID:9207014
Strobel MC and Abelson J. Effect of intron mutations on processing and function of Saccharomyces cerevisiae SUP53 tRNA in vitro and in vivo. Mol Cell Biol 6:2663-73 (1986) PMID:3537724
Walbott H et al. Cysteine of sequence motif VI is essential for nucleophilic catalysis by yeast tRNA m5C methyltransferase. RNA 13:967-73 (2007) PMID:17475914
